Schematic representation of the metastatic cascade
The Tumor Vessel Targeting Strategy: A Double-Edged Sword in Tumor Metastasis. Xiaobo Li, et al. Cells. 2019 Dec;8(12):1602. PMC6952935, Figure 1

Schematic representation of the metastatic cascade. Inside the primary tumor, tumor cells produce vascular endothelial growth factor (VEGF), and fibroblast growth factor 1 (FGF1) to increase vessel density and interact with endothelial cells via the VEGF and matrix metalloproteinase-1 (MMP-1) signaling pathways to enhance vessel permeability, which provides favorable conditions for tumor metastasis. Endothelial cells (ECs) and pericytes constitute the physical barrier for tumor vessels. Pericytes, in the resting state, suppress tumor intravasation; however, certain populations of activated pericytes and cells undergone pericyte–fibroblast transition (PFT) lose their role as barriers to tumor vessels and facilitate metastasis. Many other cells in the tumor microenvironment, including tumor-associated neutrophils (TANs), tumor associated macrophages (TAMs) and Tie2-expressing macrophages (TEMs), are involved in the pro-metastatic effects, which contribute to angiogenesis and vascular permeability by secreting pro-angiogenic factors, such as VEGF-A, Wnt7B, MMP-9 and C–X–C motif chemokine ligand 12 (CXCL12). During the process of extravasation, tumor cells first adhere to ECs via various adhesion factors. Neutrophils potentiate tumor cell adhesion and transendothelial migration through the integrins/intercellular cell adhesion molecule-1 (ICAM-1) signaling pathway. Endothelial to mesenchymal transition (EndoMT), under transforming growth factor-β (TGF-β) enhances vessel permeability and contributes to the transmigration of metastatic cells. Platelets and metastasis-associated macrophages (MAMs) also enhance extravasation through opening the endothelial barrier. Finally, only a minority of disseminating cells successfully form metastatic foci and colonize in distant organs with the help of angiogenesis. The neovessels provide the necessary oxygen and nutrients for metastatic tumor growth.

Automatic matches of the figure's words to Homo sapiens gene names (unchecked): VEGFA, HLA-DRB1, CD248
